GBP1
Organism: Homo sapiens

Complexes listed under this subunit:
GBP1 x2 [PDB; PDB:2d4h, PDB:2b92, PDB:8cqb, PDB:2b8w, PDB:8r1a]